ACKR5 (G protein-coupled receptor 182)
Signalling relations curated in SPIKE. Organism: Homo sapiens.

- Member of: Rhodopsin-gamma (family)